EC 2.1.1.38: O-demethylpuromycin O-methyltransferase (BRENDA)
Synonyms: O-demethylpuromycin methyltransferase
KEGG pathways: Biosynthesis of secondary metabolites
MetaCyc pathways: puromycin biosynthesis

Protein:
- Streptomyces alboniger [Rao 1969, Sankaran 1975, Lacalle 1991]
- mutant strain ATCC 12462; wild-type organism ATCC 12461; Streptomyces alboniger [Pogell 1975]
- wild-type organism ATCC 12461; Streptomyces alboniger [Vara 1985]

Natural substrates and products:
- S-adenosyl-L-methionine + O-demethylpuromycin -> S-adenosyl-L-homocysteine + puromycin; Streptomyces alboniger [Rao 1969, Pogell 1975, Sankaran 1975, Lacalle 1991]
- S-adenosyl-L-methionine + O-demethylpuromycin -> S-adenosyl-L-homocysteine + puromycin (last step in the biosynthesis of puromycin); Streptomyces alboniger [Vara 1985]

Substrates and products:
- L-tyrosine, L-tyrosine ethyl ester, L-tyrosine amide, catechol and epinephrine are not substrates; Streptomyces alboniger [Rao 1969]
- S-adenosyl-L-methionine + N-acetyl-O-demethylpuromycin -> S-adenosyl-L-homocysteine + N-acetylpuromycin; Streptomyces alboniger [Vara 1985]
- S-adenosyl-L-methionine + O-demethylpuromycin -> S-adenosyl-L-homocysteine + puromycin; Streptomyces alboniger [Vara 1985]

Inhibitors (-):
- D-glucose (reduced enzyme form, represses puromycin synthesis); Streptomyces alboniger [Sankaran 1975]
- puromycin; Streptomyces alboniger [Sankaran 1975]

KM:
- 0.01 mM for S-adenosyl-L-methionine; Streptomyces alboniger [Rao 1969]
- 0.21 mM for O-demethylpuromycin; Streptomyces alboniger [Rao 1969]

Specific activity:
- 0.0165 µmol/min/mg; Streptomyces alboniger [Pogell 1975]

Molecular weight:
- 68000 Da (sucrose density gradient centrifugation); Streptomyces alboniger [Rao 1969]

pH optimum:
- 7-9; Streptomyces alboniger [Rao 1969, Pogell 1975]
- 8 (broad pH optimum over the range 7.0-9.0 with a maximum at pH 8.0); Streptomyces alboniger [Rao 1969]

pH range:
- 6-9; Streptomyces alboniger [Rao 1969]

pH stability:
- 7.5 (very unstable at pH 7.5 and 38°C); Streptomyces alboniger [Pogell 1975]

Thermal stability:
- 37 °C (rapidly inactivated at 37°C, very unstable even at low temperatures, enzyme activity is destroyed upon boiling); Streptomyces alboniger [Sankaran 1975]
- 38 °C (very unstable at 38°C and pH 7.5); Streptomyces alboniger [Pogell 1975]

Stability:
- stabilized by addition of S-adenosyl-L-methionine; Streptomyces alboniger [Sankaran 1975]

Storage:
- -65°C, can be stored for several months without loss of activity; Streptomyces alboniger [Rao 1969]

Cloning:
- molecular analysis of the dmpM gene encoding an O-demethyl puromycin O-methyltransferase, cloning of the complete gene cluster for puromycin and expression in heterologous hosts; Streptomyces alboniger [Lacalle 1991]

Purification:
- partial; Streptomyces alboniger [Vara 1985]

Application:
- medicine (product puromycin is an antibiotic and antitumor agent); Streptomyces alboniger [Rao 1969, Pogell 1975]

References:
[Rao 1969] Rao, M.M.; Rebello, P.F.; Pogell, B.M. Biosynthesis of puromycin in Streptomyces alboniger. Enzymatic methylation of O-demethylpuromycin (1969), J. Biol. Chem., 244, 112-118.
[Pogell 1975] Pogell, B.M. S-Adenosylmethionine: O-demethylpuromycin O-methyltransferase (1975), Methods Enzymol., 43, 508-515.
[Sankaran 1975] Sankaran, L.; Pogell, B.M. Biosynthesis of puromycin in Streptomyces alboniger: regulation and properties of O-demethylpuromycin O-methyltransferase (1975), Antimicrob. Agents Chemother., 8, 721-732.
[Vara 1985] Vara, J.; Perez-Gonzalez, J.A.; Jimenez, A. Biosynthesis of puromycin by Streptomyces alboniger: Characterization of puromycin N-acetyltransferase (1985), Biochemistry, 24, 8074-8081.
[Lacalle 1991] Lacalle, R.A.; Ruiz, D.; Jimenez, A Molecular analysis of the dmpM gene encoding an O-demethyl puromycin O-methyltransferase from Streptomyces alboniger (1991), Gene, 109, 55-61.